Type: complex
Organism: Homo sapiens

Targets:
1. [this complex] up-regulates Chromosome_segregation (phenotype) (indirect). PMID 27427983
2. [this complex] up-regulates DNA_repair (phenotype) (indirect). PMID 27427983

Regulator: SMC5/6
Identifier: SIGNOR-C374
Members: SMC5, NSMCE1, NSMCE2, NSMCE3, SMC6, NSMCE4A